MNXR155558: Diacylglycerol acylhydrolase (18:0/18:3(6Z,9Z,12Z))

Reaction: 1,2-Diacyl-sn-glycerol(18:0/18:3(6Z,9Z,12Z)) + H2O = 1-monoacylglycerol (18:0) + (6Z,9Z,12Z)-octadecatrienoate
Not balanced or not checked.
Compounds:
- 1,2-Diacyl-sn-glycerol(18:0/18:3(6Z,9Z,12Z)) (MNXM1091537; biggM:12dgr180183n6)
- H2O (WATER; mnx:WATER), H2O, charge 0, SMILES [H]O[H]
- 1-monoacylglycerol (18:0) (MNXM147679; biggM:mag180)
- (6Z,9Z,12Z)-octadecatrienoate (MNXM3995; chebi:32391), C18H29O2, charge -1, SMILES CCCCC/C=C\C/C=C\C/C=C\CCCCC(=O)[O-]

The same reaction in each source database:
- BiGG DAGAH_STC_GLNA_c (Diacylglycerol acylhydrolase (18:0/18:3(6Z,9Z,12Z))): H+ + Gamma-linolenic acid + 1-monoacylglycerol (18:0) = H2O H2O + 1,2-Diacyl-sn-glycerol(18:0/18:3(6Z,9Z,12Z))
